#  dTDP-glucose pyrophosphorylase (Glucose-1-phosphate thymidylyltransferase 1, rfbA, UniProt P37744)

Organism: Escherichia coli K-12
EC: 2.7.7.24
Copies in the complex: 4

## Function
Catalyzes the formation of dTDP-glucose, from dTTP and glucose 1-phosphate, as well as its pyrophosphorolysis.

## Reactions catalysed
Thymidine 5'-triphosphate + Hydrogen Ion + Glucose 1-phosphate => Pyrophosphate + dTDP-D-glucose
α-D-Glucose 1-phosphate + Thymidine 5'-triphosphate + Hydrogen Ion => dTDP-D-glucose + diphosphate